Relations of Homo sapiens HTR5A-AS1 in Comparative Toxicogenomics Database, through Pathway Commons

HTR5A-AS1 is affected by permethrin [PMID 37047231]; rotenone [PMID 29955902].